Organism: Homo sapiens

Regulation collected from pathway and interaction resources:
1. QRFP (Orexigenic neuropeptide QRFP) activates [this gene product] [CellChatDB, CellPhoneDB, CellTalkDB, Fantom5, Guide2Pharma, HPMR, KEGG, Ramilowski2015, STRING, Wang, connectomeDB2020, iTALK, scConnect; PMID 12714592, 16500002, 23396314, 25386115, 14657341]

Intercellular roles and location: cell surface, extracellular, intracellular, plasma membrane, plasma membrane transmembrane, receptor, transmembrane

Target: QRFPR
Identifier: Q96P65
Protein name: Pyroglutamylated RF-amide peptide receptor